Text mining of the figure suggests these Homo sapiens genes: CGAS, TBK1, IRF3, NLRP3

Caption: The pathogenesis (A) and role (B) of cGAS/STING/NLRP3 signaling pathway
Paper: Research and progress of cGAS/STING/NLRP3 signaling pathway: a mini review. Ke-qian Chen, et al. Front Immunol. 2025;16(NA). PMC12129981, F2
Pathway figure: Research and progress of cGAS/STING/NLRP3 signaling pathway: a mini review
